GMP biosynthesis in Albidiferax ferrireducens (strain ATCC BAA-621 / DSM 15236 / T118) (Rhodoferax ferrireducens)

Class: Purine metabolism

Sub-pathway: GMP from XMP (L-Gln route)
Step 1 of 1: GMP synthase [glutamine-hydrolyzing], gene guaA (Rfer_2287), UniProt Q21W48, EC 6.3.5.2
  XMP + L-glutamine + ATP + H2O = GMP + L-glutamate + AMP + diphosphate + 2 H(+) [RHEA:11680]
  Evidence for the pathway: by sequence model
